ABC transporters for the uptake of iron/ siderophores

Organism: Bacillus subtilis 168
Source: SubtiWiki functional category

Parent categories: Metabolism > Additional metabolic pathways > Iron metabolism

Genes and their functions:
- fecC (BSU_07520): iron uptake
   product: iron/ citrate ABC transporter (binding protein)
   localization: associated to the membrane (via fecD-fecE) [PMID 10092453, 18763711]; extracellular (signal peptide) [PMID 18957862], lipid modification as retention signal
- fecD (BSU_07510): acquisition of iron
   product: iron/citrate ABC transporter (permease)
   localization: cell membrane [PMID 10092453]
- fecE (BSU_07500): iron uptake
   product: iron/citrate ABC transporter (permease)
   localization: cell membrane [PMID 10092453]
- fecF (BSU_07490): iron uptake
   product: iron/citrate ABC transporter (ATP-binding protein)
   EC: 3.6.3.-
   localization: associated to the membrane (via fecD-fecE) [PMID 10092453]
- feuA (BSU_01630): acquisition of iron
   product: ABC transporter for the siderophores Fe-enterobactin and Fe-bacillibactin (binding protein) [PMID 28283524]
   modification: FeuA is a lipoprotein with a N-acetyl-S-diacyl-glyceryl-cysteine structure  [PMID 22303020]
   localization: associated to the membrane (lipoprotein) [PMID 22303020]; extracellular (signal peptide) [PMID 18957862]
- feuB (BSU_01620): acquisition of iron
   product: ABC transporter for the siderophores Fe-enterobactin and Fe-bacillibactin (integral membrane protein)
   localization: cell membrane [PMID 10092453]
- feuC (BSU_01610): acquisition of iron
   product: ABC transporter for the siderophores Fe-enterobactin and Fe-bacillibactin (integral membrane protein)
   localization: cell membrane [PMID 10092453]
- fhuB (BSU_33310): siderophore uptake
   product: hydroxamate siderophore ABC transporter  (ferrichrome und ferrioxamine) (permease)
   localization: cell membrane (according to UniProt)
- fhuC (BSU_33290): siderophore uptake
   product: hydroxamate siderophore ABC transporter (ATP-binding protein) (ferrichrome und ferrioxamine)
   EC: 3.6.3.34
   reaction: ATP + H2O + Fe3+-hydroxamate complex-[hydroxamate-binding protein](Side 1) => ADP + phosphate + Fe3+-hydroxamate complex(Side 2) + [hydroxamate-binding protein] (according to UniProt)
   localization: cell membrane (according to UniProt)
- fhuD (BSU_33320): siderophore uptake
   product: hydroxamate siderophore ABC transporter (only ferrichrome) (binding protein)
   localization: cell membrane (according to Swiss-Prot),  extracellular (signal peptide) [PMID 18957862]
- fhuG (BSU_33300): siderophore uptake
   product: hydroxamate siderophore ABC transporter (ferrichrome und ferrioxamine) (permease)
   localization: cell membrane (according to UniProt)
- fpbN (BSU_03800): acquisition of iron
   product: petrobactin ABC transporter (permease)
   reaction: uptake of the siderophore petrobactin [PMID 19955416]
   localization: cell membrane [PMID 10092453]
- fpbO (BSU_03810): acquisition of iron
   product: petrobactin ABC transporter (permease)
   reaction: uptake of the siderophore petrobactin [PMID 19955416]
   localization: cell  membrane [PMID 10092453]
- fpbP (BSU_03820): acquisition of iron
   product: petrobactin ABC transporter (ATP-binding protein)
   reaction: uptake of the siderophore petrobactin [PMID 19955416]; Fe(III)-siderophore + ATP + H2O => Fe(III)-siderophore + ADP + H+ + phosphate (according to UniProt)
   localization: associated to the membrane (via fpbN-fpbO) [PMID 10092453]
- fpbQ (BSU_03830): acquisition of iron
   product: petrobactin ABC transporter (binding protein)
   reaction: uptake of the siderophore petrobactin [PMID 19955416]
   localization: associated to the membrane (via fpbN-fpbO) [PMID 10092453, 18763711]; extracellular (signal peptide) [PMID 18957862]
- yfhA (BSU_08460): acquisition of iron
   product: ABC transporter for the siderophore schizokinen and arthrobactin (permease)
   localization: cell membrane [PMID 10092453]
- yfiY (BSU_08440): acquisition of iron
   product: ABC transporter for the siderophore schizokinen and arthrobactin (binding protein)
   modification: phosphorylation on (Ser-290 OR Thr-302) [PMID 17218307]
   localization: associated to the membrane (via yfhA-yfiZ) [PMID 10092453, 18763711]; extracellular (signal peptide) [PMID 18957862]
- yfiZ (BSU_08450): acquisition of iron
   product: ABC transporter for the siderophore schizokinen and arthrobactin (permease)
   localization: cell membrane [PMID 10092453]
- yhfQ (BSU_10330): iron uptake
   product: iron/ citrate ABC transporter (solute-binding protein)
   localization: associated to the membrane (via fecD-fecE) [PMID 10092453, 18763711]
- yusV (BSU_32940): acquisition of iron
   product: ABC transporter for the siderophores Fe-enterobactin, Fe-bacillibactin, schizokinen and arthrobactin  (ATP-binding protein)
   reaction: ATPase for the feuA-feuB-feuC siderophore ABC transporter and for the yfhA-yfiY-yfiZ siderophore ABC transporter
   localization: associated to the membrane (via feuB-feuC and yfhA-yfiZ) [PMID 10092453]
- yxeB (BSU_39610): siderophore uptake
   product: hydroxamate siderophore ABC transporter
   localization: extracellular (signal peptide) [PMID 18957862]; membrane, lipid modification as retention signal [PMID 18763711]
